Biotin biosynthesis in Yersinia pestis bv. Antiqua (strain Antiqua)

Class: Cofactor biosynthesis

Member: 8-amino-7-oxononanoate synthase, gene bioF (YPA_1059), UniProt Q1C946, EC 2.3.1.47
  6-carboxyhexanoyl-[ACP] + L-alanine + H(+) = (8S)-8-amino-7-oxononanoate + holo-[ACP] + CO2 [RHEA:42288]
  Cofactors: pyridoxal 5'-phosphate
  Function: Catalyzes the decarboxylative condensation of pimeloyl-[acyl-carrier protein] and L-alanine to produce 8-amino-7-oxononanoate (AON), [acyl-carrier protein], and carbon dioxide.
  Evidence for the pathway: by sequence model

Sub-pathway: biotin from 7,8-diaminononanoate
Step 2 of 2: Biotin synthase, gene bioB (YPA_1058), UniProt Q1C947, EC 2.8.1.6
  (4R,5S)-dethiobiotin + (sulfur carrier)-SH + 2 reduced [2Fe-2S]-[ferredoxin] + 2 S-adenosyl-L-methionine = (sulfur carrier)-H + biotin + 2 5'-deoxyadenosine + 2 L-methionine + 2 oxidized [2Fe-2S]-[ferredoxin] [RHEA:22060]
  Cofactors: [4Fe-4S] cluster, [2Fe-2S] cluster
  Evidence for the pathway: by sequence model
